Possible Homo sapiens genes, matched automatically to the figure's text: SEA, GLA, ADA

Caption: In green, the switch between ω-3 and ω-6 pathways characteristic of plants and nematodes through the action of ω-3 desaturases (FAD) is highlighted. Desaturases (D) and elongases (E) are shown together with the position at which the enzymatic reaction takes place. Red arrows highlight a proposed pathway for the biosynthesis of ScA and JuA in gymnosperms. For simplicity, the FA substrates here presented do not differentiate between acyl-lipid, acyl-ACP or acyl-CoA that occur either free or bounded to glycolipids. FAs investigated (bold) as well as the bioactive metabolites (blue squares pointed by blue arrows) that were investigated are shown.
Paper: Targeted metabolomics shows plasticity in the evolution of signaling lipids and uncovers old and new endocannabinoids in the plant kingdom. María Salomé Gachet, et al. Sci Rep. 2017;7:41177. PMC5264637, F1
Pathway figure: Targeted metabolomics shows plasticity in the evolution of signaling lipids and uncovers old and new endocannabinoids in the plant kingdom
